Organism: Buchnera aphidicola subsp. Schizaphis graminum (strain Sg)

Member: S-adenosylmethionine:tRNA ribosyltransferase-isomerase, gene queA (BUsg_124), UniProt Q8KA10, EC 2.4.99.17
  7-aminomethyl-7-carbaguanosine(34) in tRNA + S-adenosyl-L-methionine = epoxyqueuosine(34) in tRNA + adenine + L-methionine + 2 H(+) [RHEA:32155]
  Location: Cytoplasm
  Function: Transfers and isomerizes the ribose moiety from AdoMet to the 7-aminomethyl group of 7-deazaguanine (preQ1-tRNA) to give epoxyqueuosine (oQ-tRNA).
  Evidence for the pathway: by sequence model
Member: NADPH-dependent 7-cyano-7-deazaguanine reductase, gene queF (BUsg_288), UniProt Q8K9N6, EC 1.7.1.13
  7-aminomethyl-7-carbaguanine + 2 NADP(+) = 7-cyano-7-carbaguanine + 2 NADPH + 3 H(+) [RHEA:13409]
  Location: Cytoplasm
  Function: Catalyzes the NADPH-dependent reduction of 7-cyano-7-deazaguanine (preQ0) to 7-aminomethyl-7-deazaguanine (preQ1).
  Evidence for the pathway: by sequence model
Member: Queuine tRNA-ribosyltransferase, gene tgt (BUsg_125), UniProt Q8KA09, EC 2.4.2.29
  7-aminomethyl-7-carbaguanine + guanosine(34) in tRNA = 7-aminomethyl-7-carbaguanosine(34) in tRNA + guanine [RHEA:24104]
  Cofactors: Zn(2+)
  Evidence for the pathway: by sequence model

Pathway: tRNA-queuosine biosynthesis (trna modification) in Buchnera aphidicola subsp. Schizaphis graminum (strain Sg).
